ginger extract (part 2 of 2)
Homo sapiens, Comparative Toxicogenomics Database, MeSH C000713927

- [[ginger extract results in increased abundance of Oils, Volatile] which co-treated with bisphenol A] affects the expression of MGAT1 protein (PMID 33376534)
- [ginger extract results in increased abundance of Oils, Volatile] which results in increased expression of MGMT protein (PMID 33376534)
- [[ginger extract results in increased abundance of Oils, Volatile] which co-treated with bisphenol A] affects the expression of MICOS10 protein (PMID 33376534)
- [ginger extract results in increased abundance of Oils, Volatile] inhibits the reaction [bisphenol A results in increased expression of MIF protein] (PMID 33376534)
- [ginger extract results in increased abundance of Oils, Volatile] inhibits the reaction [bisphenol A results in increased expression of MOV10 protein] (PMID 33376534)
- [ginger extract results in increased abundance of Oils, Volatile] inhibits the reaction [bisphenol A results in decreased expression of MPI protein] (PMID 33376534)
- [ginger extract results in increased abundance of Oils, Volatile] inhibits the reaction [bisphenol A results in decreased expression of MRPL13 protein] (PMID 33376534)
- [ginger extract results in increased abundance of Oils, Volatile] which results in decreased expression of MRPL14 protein (PMID 33376534)
- [ginger extract results in increased abundance of Oils, Volatile] inhibits the reaction [bisphenol A results in increased expression of MRPL33 protein] (PMID 33376534)
- [[ginger extract results in increased abundance of Oils, Volatile] which co-treated with bisphenol A] affects the expression of MRPL39 protein (PMID 33376534)
- [[ginger extract results in increased abundance of Oils, Volatile] which co-treated with bisphenol A] affects the expression of MRPL41 protein (PMID 33376534)
- [[ginger extract results in increased abundance of Oils, Volatile] which co-treated with bisphenol A] affects the expression of MUC1 protein (PMID 33376534)
- [ginger extract results in increased abundance of Oils, Volatile] inhibits the reaction [bisphenol A results in decreased expression of MYL6B protein] (PMID 33376534)
- [ginger extract results in increased abundance of Oils, Volatile] inhibits the reaction [bisphenol A results in increased expression of ND2 protein] (PMID 33376534)
- [ginger extract results in increased abundance of Oils, Volatile] which results in decreased expression of NDC80 protein (PMID 33376534)
- [ginger extract results in increased abundance of Oils, Volatile] which results in decreased expression of NDUFA3 protein (PMID 33376534)
- [[ginger extract results in increased abundance of Oils, Volatile] which co-treated with bisphenol A] affects the expression of NDUFA8 protein (PMID 33376534)
- [[ginger extract results in increased abundance of Oils, Volatile] which co-treated with bisphenol A] affects the expression of NDUFS4 protein (PMID 33376534)
- [ginger extract results in increased abundance of Oils, Volatile] inhibits the reaction [bisphenol A results in decreased expression of NELFA protein] (PMID 33376534)
- [[ginger extract results in increased abundance of Oils, Volatile] which co-treated with bisphenol A] affects the expression of NEURL4 protein (PMID 33376534)
- [[ginger extract results in increased abundance of Oils, Volatile] which co-treated with bisphenol A] affects the expression of NMNAT1 protein (PMID 33376534)
- [ginger extract results in increased abundance of Oils, Volatile] inhibits the reaction [bisphenol A results in decreased expression of NOP16 protein] (PMID 33376534)
- [ginger extract results in increased abundance of Oils, Volatile] inhibits the reaction [bisphenol A results in decreased expression of OIT3 protein] (PMID 33376534)
- [ginger extract results in increased abundance of Oils, Volatile] inhibits the reaction [bisphenol A results in increased expression of OSTM1 protein] (PMID 33376534)
- [[ginger extract results in increased abundance of Oils, Volatile] which co-treated with bisphenol A] affects the expression of PABPC3 protein (PMID 33376534)
- [ginger extract results in increased abundance of Oils, Volatile] which results in increased expression of PATL1 protein (PMID 33376534)
- [ginger extract results in increased abundance of Oils, Volatile] which results in decreased expression of PCM1 protein (PMID 33376534)
- [ginger extract results in increased abundance of Oils, Volatile] inhibits the reaction [bisphenol A results in increased expression of PDCD6 protein] (PMID 33376534)
- [[ginger extract results in increased abundance of Oils, Volatile] which co-treated with bisphenol A] affects the expression of PDE3A protein (PMID 33376534)
- [ginger extract results in increased abundance of Oils, Volatile] which results in decreased expression of PDRG1 protein (PMID 33376534)
- [ginger extract results in increased abundance of Oils, Volatile] which results in decreased expression of PEDS1 protein (PMID 33376534)
- [ginger extract results in increased abundance of Oils, Volatile] inhibits the reaction [bisphenol A results in increased expression of PHACTR4 protein] (PMID 33376534)
- [[ginger extract results in increased abundance of Oils, Volatile] which co-treated with bisphenol A] affects the expression of PICALM protein (PMID 33376534)
- [ginger extract results in increased abundance of Oils, Volatile] which results in decreased expression of PIK3C2A protein (PMID 33376534)
- [[ginger extract results in increased abundance of Oils, Volatile] which co-treated with bisphenol A] affects the expression of PKP4 protein (PMID 33376534)
- [ginger extract results in increased abundance of Oils, Volatile] which results in decreased expression of PLG protein (PMID 33376534)
- [ginger extract results in increased abundance of Oils, Volatile] which results in increased expression of PLPP1 protein (PMID 33376534)
- [[ginger extract results in increased abundance of Oils, Volatile] which co-treated with bisphenol A] affects the expression of PLSCR1 protein (PMID 33376534)
- [ginger extract results in increased abundance of Oils, Volatile] inhibits the reaction [bisphenol A results in increased expression of POFUT1 protein] (PMID 33376534)
- [[ginger extract results in increased abundance of Oils, Volatile] which co-treated with bisphenol A] affects the expression of POM121 protein (PMID 33376534)
- [[ginger extract results in increased abundance of Oils, Volatile] which co-treated with bisphenol A] affects the expression of PPIP5K2 protein (PMID 33376534)
- [[ginger extract results in increased abundance of Oils, Volatile] which co-treated with bisphenol A] affects the expression of PPP2R5C protein (PMID 33376534)
- [[ginger extract results in increased abundance of Oils, Volatile] which co-treated with bisphenol A] affects the expression of PPP3R1 protein (PMID 33376534)
- [ginger extract results in increased abundance of Oils, Volatile] inhibits the reaction [bisphenol A results in increased expression of PRAF2 protein] (PMID 33376534)
- [[ginger extract results in increased abundance of Oils, Volatile] which co-treated with bisphenol A] affects the expression of PSAP protein (PMID 33376534)
- [[ginger extract results in increased abundance of Oils, Volatile] which co-treated with bisphenol A] affects the expression of PSMD14 protein (PMID 33376534)
- [[ginger extract results in increased abundance of Oils, Volatile] which co-treated with bisphenol A] affects the expression of PSMD4 protein (PMID 33376534)
- [[ginger extract results in increased abundance of Oils, Volatile] which co-treated with bisphenol A] affects the expression of PSMG4 protein (PMID 33376534)
- [[ginger extract results in increased abundance of Oils, Volatile] which co-treated with bisphenol A] affects the expression of PSPC1 protein (PMID 33376534)
- [ginger extract results in increased abundance of Oils, Volatile] inhibits the reaction [bisphenol A results in increased expression of PTPA protein] (PMID 33376534)
- [ginger extract results in increased abundance of Oils, Volatile] which results in increased expression of RAB27B protein (PMID 33376534)
- [[ginger extract results in increased abundance of Oils, Volatile] which co-treated with bisphenol A] affects the expression of RAC2 protein (PMID 33376534)
- [[ginger extract results in increased abundance of Oils, Volatile] which co-treated with bisphenol A] affects the expression of RAP1B protein (PMID 33376534)
- [[ginger extract results in increased abundance of Oils, Volatile] which co-treated with bisphenol A] affects the expression of RBBP5 protein (PMID 33376534)
- [[ginger extract results in increased abundance of Oils, Volatile] which co-treated with bisphenol A] affects the expression of RBM42 protein (PMID 33376534)
- [[ginger extract results in increased abundance of Oils, Volatile] which co-treated with bisphenol A] affects the expression of RNMT protein (PMID 33376534)
- [[ginger extract results in increased abundance of Oils, Volatile] which co-treated with bisphenol A] affects the expression of RPF2 protein (PMID 33376534)
- [ginger extract results in increased abundance of Oils, Volatile] inhibits the reaction [bisphenol A results in increased expression of RPL19 protein] (PMID 33376534)
- [[ginger extract results in increased abundance of Oils, Volatile] which co-treated with bisphenol A] affects the expression of RPRD1A protein (PMID 33376534)
- [[ginger extract results in increased abundance of Oils, Volatile] which co-treated with bisphenol A] affects the expression of RRM2B protein (PMID 33376534)
- [[ginger extract results in increased abundance of Oils, Volatile] which co-treated with bisphenol A] affects the expression of RTN3 protein (PMID 33376534)
- [ginger extract results in increased abundance of Oils, Volatile] inhibits the reaction [bisphenol A results in decreased expression of SDE2 protein] (PMID 33376534)
- [ginger extract results in increased abundance of Oils, Volatile] inhibits the reaction [bisphenol A results in increased expression of SDHB protein] (PMID 33376534)
- [ginger extract results in increased abundance of Oils, Volatile] inhibits the reaction [bisphenol A results in increased expression of SDHC protein] (PMID 33376534)
- [ginger extract results in increased abundance of Oils, Volatile] which results in increased expression of SDHC protein (PMID 33376534)
- [[ginger extract results in increased abundance of Oils, Volatile] which co-treated with bisphenol A] affects the expression of SELENOM protein (PMID 33376534)
- [ginger extract results in increased abundance of Oils, Volatile] inhibits the reaction [bisphenol A results in decreased expression of SERPINB7 protein] (PMID 33376534)
- [ginger extract results in increased abundance of Oils, Volatile] inhibits the reaction [bisphenol A results in increased expression of SERPINF2 protein] (PMID 33376534)
- [[ginger extract results in increased abundance of Oils, Volatile] which co-treated with bisphenol A] affects the expression of SFPQ protein (PMID 33376534)
- [[ginger extract results in increased abundance of Oils, Volatile] which co-treated with bisphenol A] affects the expression of SFT2D1 protein (PMID 33376534)
- [ginger extract results in increased abundance of Oils, Volatile] inhibits the reaction [bisphenol A results in increased expression of SGMS1 protein] (PMID 33376534)
- [[ginger extract results in increased abundance of Oils, Volatile] which co-treated with bisphenol A] affects the expression of SHMT2 protein (PMID 33376534)
- [ginger extract results in increased abundance of Oils, Volatile] which results in decreased expression of SLC12A9 protein (PMID 33376534)
- [ginger extract results in increased abundance of Oils, Volatile] inhibits the reaction [bisphenol A results in increased expression of SLC23A1 protein] (PMID 33376534)
- [ginger extract results in increased abundance of Oils, Volatile] inhibits the reaction [bisphenol A results in increased expression of SLC25A3 protein] (PMID 33376534)
- [ginger extract results in increased abundance of Oils, Volatile] which results in decreased expression of SLC39A10 protein (PMID 33376534)
- [[ginger extract results in increased abundance of Oils, Volatile] which co-treated with bisphenol A] affects the expression of SMG5 protein (PMID 33376534)
- [ginger extract results in increased abundance of Oils, Volatile] inhibits the reaction [bisphenol A results in increased expression of SNRPE protein] (PMID 33376534)
- [[ginger extract results in increased abundance of Oils, Volatile] which co-treated with bisphenol A] affects the expression of SNX9 protein (PMID 33376534)
- [ginger extract results in increased abundance of Oils, Volatile] inhibits the reaction [bisphenol A results in increased expression of SOD2 protein] (PMID 33376534)
- [ginger extract results in increased abundance of Oils, Volatile] inhibits the reaction [bisphenol A results in increased expression of SPTBN2 protein] (PMID 33376534)
- [[ginger extract results in increased abundance of Oils, Volatile] which co-treated with bisphenol A] affects the expression of SRSF9 protein (PMID 33376534)
- [ginger extract results in increased abundance of Oils, Volatile] inhibits the reaction [bisphenol A results in increased expression of SSR4 protein] (PMID 33376534)
- [[ginger extract results in increased abundance of Oils, Volatile] which co-treated with bisphenol A] affects the expression of STAM2 protein (PMID 33376534)
- [ginger extract results in increased abundance of Oils, Volatile] inhibits the reaction [bisphenol A results in increased expression of STT3A protein] (PMID 33376534)
- [ginger extract results in increased abundance of Oils, Volatile] which results in decreased expression of STX11 protein (PMID 33376534)
- [ginger extract results in increased abundance of Oils, Volatile] which results in decreased expression of SUZ12 protein (PMID 33376534)
- [ginger extract results in increased abundance of Oils, Volatile] which results in decreased expression of TACC2 protein (PMID 33376534)
- [[ginger extract results in increased abundance of Oils, Volatile] which co-treated with bisphenol A] affects the expression of TCOF1 protein (PMID 33376534)
- [[ginger extract results in increased abundance of Oils, Volatile] which co-treated with bisphenol A] affects the expression of TFB1M protein (PMID 33376534)
- [[ginger extract results in increased abundance of Oils, Volatile] which co-treated with bisphenol A] affects the expression of THOC7 protein (PMID 33376534)
- [[ginger extract results in increased abundance of Oils, Volatile] which co-treated with bisphenol A] affects the expression of THUMPD1 protein (PMID 33376534)
- [[ginger extract results in increased abundance of Oils, Volatile] which co-treated with bisphenol A] affects the expression of TIAL1 protein (PMID 33376534)
- [[ginger extract results in increased abundance of Oils, Volatile] which co-treated with bisphenol A] affects the expression of TMEM14C protein (PMID 33376534)
- [[ginger extract results in increased abundance of Oils, Volatile] which co-treated with bisphenol A] affects the expression of TMEM161B protein (PMID 33376534)
- [ginger extract results in increased abundance of Oils, Volatile] inhibits the reaction [bisphenol A results in decreased expression of TMEM38B protein] (PMID 33376534)
- [ginger extract results in increased abundance of Oils, Volatile] inhibits the reaction [bisphenol A results in increased expression of TMOD2 protein] (PMID 33376534)
- [[ginger extract results in increased abundance of Oils, Volatile] which co-treated with bisphenol A] affects the expression of TOMM6 protein (PMID 33376534)
- [ginger extract results in increased abundance of Oils, Volatile] inhibits the reaction [bisphenol A results in decreased expression of TPM4 protein] (PMID 33376534)
- [[ginger extract results in increased abundance of Oils, Volatile] which co-treated with bisphenol A] affects the expression of TPM4 protein (PMID 33376534)
- [ginger extract results in increased abundance of Oils, Volatile] inhibits the reaction [bisphenol A results in increased expression of TRAPPC3 protein] (PMID 33376534)
- [[ginger extract results in increased abundance of Oils, Volatile] which co-treated with bisphenol A] affects the expression of TRAPPC6B protein (PMID 33376534)
- [ginger extract results in increased abundance of Oils, Volatile] which results in decreased expression of TRAPPC8 protein (PMID 33376534)
- [[ginger extract results in increased abundance of Oils, Volatile] which co-treated with bisphenol A] affects the expression of TRMT61A protein (PMID 33376534)
- [ginger extract results in increased abundance of Oils, Volatile] inhibits the reaction [bisphenol A results in decreased expression of TRRAP protein] (PMID 33376534)
- [ginger extract results in increased abundance of Oils, Volatile] which results in decreased expression of TTC19 protein (PMID 33376534)
- [ginger extract results in increased abundance of Oils, Volatile] inhibits the reaction [bisphenol A results in decreased expression of TTC39C protein] (PMID 33376534)
- [[ginger extract results in increased abundance of Oils, Volatile] which co-treated with bisphenol A] affects the expression of TTI2 protein (PMID 33376534)
- [ginger extract results in increased abundance of Oils, Volatile] which results in increased expression of TUBA1A protein (PMID 33376534)
- [[ginger extract results in increased abundance of Oils, Volatile] which co-treated with bisphenol A] affects the expression of TUBGCP3 protein (PMID 33376534)
- [ginger extract results in increased abundance of Oils, Volatile] inhibits the reaction [bisphenol A results in increased expression of TXNDC12 protein] (PMID 33376534)
- [[ginger extract results in increased abundance of Oils, Volatile] which co-treated with bisphenol A] affects the expression of UBR7 protein (PMID 33376534)
- [[ginger extract results in increased abundance of Oils, Volatile] which co-treated with bisphenol A] affects the expression of UCHL5 protein (PMID 33376534)
- [ginger extract results in increased abundance of Oils, Volatile] which results in increased expression of UFSP2 protein (PMID 33376534)
- [[ginger extract results in increased abundance of Oils, Volatile] which co-treated with bisphenol A] affects the expression of UMAD1 protein (PMID 33376534)
- [[ginger extract results in increased abundance of Oils, Volatile] which co-treated with bisphenol A] affects the expression of USP24 protein (PMID 33376534)
- [[ginger extract results in increased abundance of Oils, Volatile] which co-treated with bisphenol A] affects the expression of VPS36 protein (PMID 33376534)
- [ginger extract results in increased abundance of Oils, Volatile] inhibits the reaction [bisphenol A results in increased expression of VTN protein] (PMID 33376534)
- [ginger extract results in increased abundance of Oils, Volatile] which results in decreased expression of VTN protein (PMID 33376534)
- [[ginger extract results in increased abundance of Oils, Volatile] which co-treated with bisphenol A] affects the expression of WASHC3 protein (PMID 33376534)
- [ginger extract results in increased abundance of Oils, Volatile] inhibits the reaction [bisphenol A results in increased expression of YBEY protein] (PMID 33376534)
- [ginger extract results in increased abundance of Oils, Volatile] inhibits the reaction [bisphenol A results in increased expression of YIPF5 protein] (PMID 33376534)
- [ginger extract results in increased abundance of Oils, Volatile] inhibits the reaction [bisphenol A results in decreased expression of ZNF428 protein] (PMID 33376534)
- [ginger extract results in increased abundance of Oils, Volatile] inhibits the reaction [bisphenol A results in decreased expression of ZNF593 protein] (PMID 33376534)
- [[ginger extract results in increased abundance of Oils, Volatile] which co-treated with bisphenol A] affects the expression of ZWILCH protein (PMID 33376534)

Effects on cell and tissue processes:
- [ginger extract results in increased abundance of Oils, Volatile] inhibits the reaction [bisphenol A results in increased cellular metabolic process], in MCF-7 Cells (PMID 33376534)
- [ginger extract results in increased abundance of Oils, Volatile] which results in decreased cellular metabolic process, in MCF-7 Cells (PMID 33376534)
